Gene cluster studied by experiment.
Organism: Bifidobacterium pseudocatenulatum DSM20438
Genome: NZ_AP012330.1, 2208139-2217803
Loci: BBPC_RS08935-BBPC_RS08970 (BBPC_1770-BBPC_1777)
Evidence: NMR, substrate binding assay, liquid chromatography and mass spectrometry
PMID: 34757822

Genes in order:

BBPC_RS08935, 1-2352 (-): CAZyme, GH95
BBPC_RS08940, 2379-3272 (-): dihydrodipicolinate synthase family protein
BBPC_RS08945, 3269-4090 (-): amidohydrolase family protein
BBPC_RS08950, 4101-4892 (-): SDR family oxidoreductase
BBPC_RS08955, 4908-6185 (-): enolase C-terminal domain-like protein
BBPC_RS08960, 6277-7662 (-): signal transduction protein, SBP_bac_1
BBPC_RS08965, 7777-8754 (-): transporter, TC 3.A.1.1.48
BBPC_RS08970, 8754-9665 (-): transporter, TC 3.A.1.1.48

This is human milk oligosaccharide degradation locus of Bifidobacterium pseudocatenulatum DSM20438 (PUL0673).